Schematic diagram illustrating the role of PDEs in pulmonary arterial hypertension (PAH)
Cyclic Nucleotide Phosphodiesterase Families as Targets to Treat Pulmonary Arterial Hypertension: Beyond PDE5 Inhibitors?. Liting Wang, et al. Cells. 2025 Nov;14(21). PMC12609463, F1

Schematic diagram illustrating the role of PDEs in pulmonary arterial hypertension (PAH). In the pulmonary artery, prostacyclin (PGI2) stimulates the production of cAMP, which subsequently activates downstream effectors such as PKA and EPAC1. Cyclic-GMP is generated either by NO-mediated stimulation of sGC or via the stimulation of pGC by natriuretic peptides ANP and BNP. Cyclic-GMP activates PKG. In endothelial cells (ECs), cAMP mitigates endothelial permeability and EndoMT. Within pulmonary artery smooth muscle cells (PASMCs), cyclic nucleotides exert their effects by activating PKG and PKA, targeting multiple downstream pathways involved in vasodilation, cell proliferation inhibition, and apoptosis. The pathway downstream of BMPR2 signalling is promoted by cAMP and cGMP. The reduction in cAMP and cGMP levels occurs either via degradation by PDEs or through export from PASMCs by MRP4. In PAH, upregulation of specific PDEs (e.g., PDE1A, PDE1C, PDE3B, PDE4B, PDE5A, and PDE10A) accelerates the degradation of cAMP and cGMP. This attenuates the beneficial effects of cyclic nucleotides in ECs and PASMCs. In the adventitia, upregulation of PDEs (possibly PDE4) may also contribute to immune cell activation and inflammation, further exacerbating PAH. Solid lines represent direct actions; dashed lines represent indirect actions. AC: adenylyl cyclase; BMPR2: bone morphogenetic protein receptor 2; EC: endothelial cell; EndoMT: endothelial-to-mesenchymal transition; EPAC1: exchange protein activated by cAMP 1; eNOS: endothelial nitric oxide synthase; Id1: inhibitor of DNA binding protein 1; NO: nitric oxide; MRP4: multidrug resistance-associated protein 4; PDE: phosphodiesterase; pGC: particulate guanylyl cyclase; PASMC: pulmonary artery smooth muscle cell; PKA: cAMP-activated protein kinase; PKG: cGMP-activated protein kinase; PGI2: prostacyclin; PTGIS: PGI2 synthase; sGC: soluble guanylyl cyclase; ↑: modest increase in expression; ↑↑: strong increase in expression

Candidate Homo sapiens genes, from OCR of the figure and alias matching: PAH, PTGIS, PDE1A, PDE1C, PDE3B, PGC, BMPR2, ID1, SMAD1, SMAD5, BMP4
